ModelSEED biochemistry: EC 2.7.6

18 reactions.

ATP + 2-methoxy-4-amino-5-hydroxymethylpyrimidine <=> AMP + H+ + 4-amino-2-methoxy-5-hydroxymethylpyrimidine pyrophosphate
  unnamed reaction, rxn47735; EC 2.7.6.-; MetaCyc RXN-15914
ATP + ribose-5-phosphate <=> AMP + H+ + PRPP
  ATP:D-ribose-5-phosphate diphosphotransferase, rxn00770; EC 2.7.6.1; dG'0 -2.3 +/- 0.4 kcal/mol (openTECR); KEGG R01049; MetaCyc PRPPSYN-RXN; Rhea 15609, 15610, 15611, 15612; also called 5-phosphoribose pyrophosphorylase; 5-phosphoribosyl-1-pyrophosphate synthetase; 5-phosphoribosyl-alpha-1-pyrophosphate synthetase; ATP:D-ribose-5-phosphate pyrophosphotransferase
ATP + alpha-D-Ribose 5-phosphate <=> AMP + H+ + PRPP
  ATP:D-ribose-5-phosphate diphosphotransferase, rxn15108; EC 2.7.6.1; dG'0 -2.3 +/- 0.4 kcal/mol (openTECR); KEGG R01049; BiGG PRPPS, PRS1, PRS2, PRS3, PRS4, PRS5; also called Ribose-phosphate diphosphokinase; phosphoribosylpyrophosphate synthetase
ATP + ribose-5-phosphate <=> AMP + H+ + PRPP
  Ribose-Phosphate pyrophosphokinase, rxn33995; EC 2.7.6.1; dG'0 -2.3 +/- 0.4 kcal/mol (openTECR); KEGG R01049; MetaCyc PRPPSYN-RXN; Rhea 15609, 15610, 15611, 15612; also called 5-phosphoribose pyrophosphorylase; 5-phosphoribosyl-1-pyrophosphate synthetase; 5-phosphoribosyl-alpha-1-pyrophosphate synthetase; ATP:D-ribose-5-phosphate diphosphotransferase; obsolete duplicate of rxn00770, rxn38273
ATP + alpha-D-Ribose 5-phosphate <=> AMP + H+ + PRPP
  Ribose-phosphate diphosphokinase, chloroplast, rxn35356; EC 2.7.6.1; dG'0 -2.3 +/- 0.4 kcal/mol (openTECR); KEGG R01049; BiGG PRPPS, PRS1, PRS2, PRS3, PRS4, PRS5; also called ATP:D-ribose-5-phosphate diphosphotransferase; Ribose-phosphate diphosphokinase; phosphoribosylpyrophosphate synthetase; obsolete duplicate of rxn15108
ATP + ribose-5-phosphate <=> AMP + H+ + PRPP
  PRPPSYN-RXN.e, rxn38273; EC 2.7.6.1; dG'0 -2.3 +/- 0.4 kcal/mol (openTECR); KEGG R01049; MetaCyc PRPPSYN-RXN; Rhea 15609, 15610, 15611, 15612; also called 5-phosphoribose pyrophosphorylase; 5-phosphoribosyl-1-pyrophosphate synthetase; 5-phosphoribosyl-alpha-1-pyrophosphate synthetase; ATP:D-ribose-5-phosphate diphosphotransferase; obsolete duplicate of rxn00770, rxn33995
ATP + Thiamin <=> AMP + TPP
  ATP:thiamine diphosphotransferase, rxn00440; EC 2.7.6.2; dG'0 0.8 +/- 0.7 kcal/mol (eQuilibrator); KEGG R00619; MetaCyc THIAMIN-PYROPHOSPHOKINASE-RXN; BiGG THI80_1, TMDPK; Rhea 11576, 11577, 11578, 11579; also called ATP:thiamin pyrophosphotransferase; TPTase; Thiamine pyrophosphokinase; thiamin kinase
ATP + Thiamin <=> AMP + TPP
  Thiamine pyrophosphokinase, rxn32226; EC 2.7.6.2; dG'0 0.8 +/- 0.7 kcal/mol (eQuilibrator); KEGG R00619; MetaCyc THIAMIN-PYROPHOSPHOKINASE-RXN; BiGG THI80_1, TMDPK; Rhea 11576, 11577, 11578, 11579; also called ATP:thiamin pyrophosphotransferase; ATP:thiamine diphosphotransferase; TPTase; thiamin kinase; obsolete duplicate of rxn00440
GTP + Thiamin => GDP + TPP
  Thiamin pyrophosphokinase, rxn38700; EC 2.7.6.2; not balanced as written (MI:O:3/P:1|CI:-1)
ATP + 6-hydroxymethyl dihydropterin <=> AMP + H+ + 2-Amino-4-hydroxy-6-hydroxymethyl-7-8-dihydropteridinediphosphate
  ATP:2-amino-4-hydroxy-6-hydroxymethyl-7,8-dihydropteridine 6'-pyrophosphotransferase, rxn02503; EC 2.7.6.3; KEGG R03503; MetaCyc H2PTERIDINEPYROPHOSPHOKIN-RXN; BiGG HPPKm; Rhea 11412, 11413, 11414, 11415; also called 2-amino-4-hydroxy-6-hydroxymethyldihydropteridine diphosphokinase; 2-amino-4-hydroxy-6-hydroxymethyldihydropteridine pyrophosphokinase; 2-amino-4-hydroxy-6-hydroxymethyldihydropteridinediphosphokinase; 6'-pyrophosphotransferase
ATP + 6-hydroxymethyl dihydropterin <=> AMP + H+ + 2-Amino-4-hydroxy-6-hydroxymethyl-7-8-dihydropteridinediphosphate
  H2PTERIDINEPYROPHOSPHOKIN-RXN.m, rxn30396; EC 2.7.6.3; KEGG R03503; MetaCyc H2PTERIDINEPYROPHOSPHOKIN-RXN; BiGG HPPKm; Rhea 11412, 11413, 11414, 11415; also called 2-amino-4-hydroxy-6-hydroxymethyldihydropteridine diphosphokinase; 2-amino-4-hydroxy-6-hydroxymethyldihydropteridine pyrophosphokinase; 2-amino-4-hydroxy-6-hydroxymethyldihydropteridinediphosphokinase; 6'-pyrophosphotransferase; obsolete duplicate of rxn02503
ATP + 6-hydroxymethyl dihydropterin <=> AMP + Dihydropterin-CH2OH-Pyrophosphate
  Dihydropterin Pyrophosphokinase, rxn33972; EC 2.7.6.3; not balanced as written (CPDFORMERROR)
ATP + Nucleoside 5'-phosphate <=> AMP + H+ + 5'-Phosphonucleoside 3'-diphosphate
  ATP:nucleoside-5'-phosphate pyrophosphotransferase, rxn02333; EC 2.7.6.4; KEGG R03258; not balanced as written (MI:O:-1/R:1|CI:1)
ATP + Nucleoside-Monophosphates <=> AMP + 5'-Phosphonucleoside 3'-diphosphate
  nucleotide diphosphokinase, rxn20468; EC 2.7.6.4; MetaCyc NUCLEOTIDE-PYROPHOSPHOKINASE-RXN; also called ATP nucleotide 3'-pyrophosphokinase; ATP:nucleoside-5'-phosphate diphosphotransferase; ATP:nucleotide pyrophosphotransferase; nucleotide 3'-pyrophosphokinase
ATP + GTP <=> AMP + Guanosine 5'-triphosphate,3'-diphosphate
  ATP:GTP 3'-diphosphotransferase, rxn00303; EC 2.7.6.5; KEGG R00429; MetaCyc GTPPYPHOSKIN-RXN; BiGG GTPDPK; Rhea 22088, 22089, 22090, 22091; also called (p)ppGpp synthetase I; (p)ppGpp synthetase II; ATP-GTP 3'-diphosphotransferase; ATP:GTP 3'-pyrophosphotransferase
ATP + GDP <=> AMP + Guanosine 3',5'-bis(diphosphate)
  GDPPYPHOSKIN-RXN.c, rxn08598; EC 2.7.6.5; MetaCyc GDPPYPHOSKIN-RXN; BiGG GDPDPK; Rhea 28098, 28099, 28100, 28101; also called GDP diphosphokinase
ATP + GTP <=> AMP + Guanosine 5'-triphosphate,3'-diphosphate
  GTP diphosphokinase, rxn33193; EC 2.7.6.5; KEGG R00429; MetaCyc GTPPYPHOSKIN-RXN; BiGG GTPDPK; Rhea 22088, 22089, 22090, 22091; also called (p)ppGpp synthetase I; (p)ppGpp synthetase II; ATP-GTP 3'-diphosphotransferase; ATP:GTP 3'-diphosphotransferase; obsolete duplicate of rxn00303
ATP + GDP <=> AMP + Guanosine 3',5'-bis(diphosphate)
  GDPPYPHOSKIN-RXN, rxn33758; EC 2.7.6.5; MetaCyc GDPPYPHOSKIN-RXN; BiGG GDPDPK; Rhea 28098, 28099, 28100, 28101; also called GDP diphosphokinase; obsolete duplicate of rxn08598